ModelSEED biochemistry: EC 3.5.1 (part 2 of 3)

367 reactions.

rxn27670 | Acetylornithine deacetylase | H2O + N-Acetylornithine <=> Acetate + Ornithine | EC 3.5.1.14, 3.5.1.16; KEGG R00669; MetaCyc ACETYLORNDEACET-RXN; Rhea 15941, 15942, 15943, 15944; also called 2-N-acetyl-L-ornithine amidohydrolase; Acetylornithinase; N-acetylornithinase; N2-Acetyl-L-ornithine amidohydrolase; obsolete duplicate of rxn00469, rxn30596
rxn30596 | ACETYLORNDEACET-RXN | H2O + N-Acetylornithine <=> Acetate + Ornithine | EC 3.5.1.14, 3.5.1.16; KEGG R00669; MetaCyc ACETYLORNDEACET-RXN; Rhea 15941, 15942, 15943, 15944; also called 2-N-acetyl-L-ornithine amidohydrolase; Acetylornithinase; Acetylornithine deacetylase; N-acetylornithinase; obsolete duplicate of rxn00469, rxn27670
rxn36655 | benzamidase | H2O + N-Acetyl-L-glutamate <=> L-Glutamate + Acetate | EC 3.5.1.14; dG'0 -0.7 +/- 1.7 kcal/mol (dGPredictor); MetaCyc AMINOACYLASE-RXN; also called L-amino-acid acylase; L-aminoacylase; N-acyl-L-amino-acid amidohydrolase; acylase
rxn36656 | benzamidase | H2O + N-Acetylmethionine <=> Acetate + L-Methionine | EC 3.5.1.14; dG'0 -0.8 +/- 0.1 kcal/mol (openTECR); MetaCyc AMINOACYLASE-RXN; Rhea 67440, 67441, 67442, 67443; also called L-amino-acid acylase; L-aminoacylase; N-acyl-L-amino-acid amidohydrolase; acylase
rxn37673 | Dehydropeptidase II | H2O + H+ + N-Acylated-Amino-Acids <=> Carboxylates + L-Amino-Acids | EC 3.5.1.14; MetaCyc AMINOACYLASE-RXN; also called Acylase I; Aminoacylase I; Benzamidase; Hippuricase; obsolete duplicate of rxn19160
rxn38863 | Dehydropeptidase II | L-Serine + 2-Oxobutyrate => H2O + H+ + N-Acetyl-L-glutamate | EC 3.5.1.14; also called Acylase I; Aminoacylase; Aminoacylase I; Benzamidase
rxn38864 | Dehydropeptidase II | L-Threonine + D-Lactate => H2O + 3 H+ + N-Acetyl-L-glutamate | EC 3.5.1.14; also called Acylase I; Aminoacylase; Aminoacylase I; Benzamidase; not balanced as written (CI:-2)
rxn38865 | Dehydropeptidase II | L-Lactate + L-Threonine => H2O + 3 H+ + N-Acetyl-L-glutamate | EC 3.5.1.14; also called Acylase I; Aminoacylase; Aminoacylase I; Benzamidase; not balanced as written (CI:-2)
rxn38866 | Dehydropeptidase II | Pyruvate + L-Threonine => H2O + H+ + N-Acetyl-L-glutamate | EC 3.5.1.14; also called Acylase I; Aminoacylase; Aminoacylase I; Benzamidase
rxn40867 | unnamed reaction | H2O + H+ + N-Acyl-L-amino acid <=> L-Amino acid + Carboxylates | EC 3.5.1.14; MetaCyc AMINOACYLASE-RXN
rxn00345 | N-Acetyl-L-aspartate amidohydrolase | H2O + N-Acetyl-L-aspartate <=> Acetate + L-Aspartate | EC 3.5.1.15; dG'0 -2.5 +/- 0.7 kcal/mol (eQuilibrator); KEGG R00488; MetaCyc RXN-13680; Rhea 59408, 59409, 59410, 59411
rxn00376 | N-Formyl-L-aspartate amidohydrolase | H2O + N-Formyl-L-aspartate <=> L-Aspartate + Formate | EC 3.5.1.15, 3.5.1.8; KEGG R00526; MetaCyc FORMYLASPARTATE-DEFORMYLASE-RXN; Rhea 22040, 22041, 22042, 22043; also called formylaspartate deformylase; formylaspartic formylase (formylase I, formylase II)
rxn00390 | N-Acyl-L-aspartate amidohydrolase | H2O + H+ + N-Acyl-L-aspartate <=> L-Aspartate + Carboxylic acid | EC 3.5.1.15; KEGG R00546
rxn19212 | aspartoacylase | H2O + H+ + CPD-576 <=> L-Aspartate + Carboxylates | EC 3.5.1.15; MetaCyc ASPARTOACYLASE-RXN; also called N-acetylaspartate amidohydrolase; N-acyl-L-aspartate amidohydrolase; acetyl-aspartic deaminase; acylase II
rxn32730 | N-Formyl-L-aspartate amidohydrolase | H2O + N-Formyl-L-aspartate <=> L-Aspartate + Formate | EC 3.5.1.15, 3.5.1.8; KEGG R00526; MetaCyc FORMYLASPARTATE-DEFORMYLASE-RXN; Rhea 22040, 22041, 22042, 22043; also called formylaspartate deformylase; formylaspartic formylase (formylase I, formylase II); obsolete duplicate of rxn00376, rxn32731, rxn32757
rxn32731 | N-Formyl-L-aspartate amidohydrolase | H2O + N-Formyl-L-aspartate <=> L-Aspartate + Formate | EC 3.5.1.15, 3.5.1.8; KEGG R00526; MetaCyc FORMYLASPARTATE-DEFORMYLASE-RXN; Rhea 22040, 22041, 22042, 22043; also called formylaspartate deformylase; formylaspartic formylase (formylase I, formylase II); obsolete duplicate of rxn00376, rxn32730, rxn32757
rxn32757 | N-Formyl-L-aspartate amidohydrolase | H2O + N-Formyl-L-aspartate <=> L-Aspartate + Formate | EC 3.5.1.15, 3.5.1.8; KEGG R00526; MetaCyc FORMYLASPARTATE-DEFORMYLASE-RXN; Rhea 22040, 22041, 22042, 22043; also called formylaspartate deformylase; formylaspartic formylase (formylase I, formylase II); obsolete duplicate of rxn00376, rxn32730, rxn32731
rxn15972 | N-acetyl-L-citrulline amidohydrolase | H2O + N-Acetyl-L-citrulline <=> Acetate + Citrulline | EC 3.5.1.16; dG'0 -0.7 +/- 1.7 kcal/mol (dGPredictor); KEGG R09107; MetaCyc RXN-7933; Rhea 61092, 61093, 61094, 61095
rxn28377 | RXN-7933.d | H2O + N-Acetyl-L-citrulline <=> Acetate + Citrulline | EC 3.5.1.16; dG'0 -0.7 +/- 1.7 kcal/mol (dGPredictor); KEGG R09107; MetaCyc RXN-7933; Rhea 61092, 61093, 61094, 61095; also called N-acetyl-L-citrulline amidohydrolase; obsolete duplicate of rxn15972
rxn29983 | acetylornithine deacetylase | H2O + N-Acetylornithine <=> Acetate + Ornithine | EC 3.5.1.16; BiGG ACODA
rxn00318 | N6-acetyl-L-lysine amidohydrolase | H2O + N6-Acetyl-L-lysine <=> Acetate + L-Lysine | EC 3.5.1.17; dG'0 -1.1 +/- 0.6 kcal/mol (eQuilibrator); KEGG R00458
rxn00389 | N6-Acyl-L-lysine amidohydrolase | H2O + H+ + N6-Acyl-L-lysine <=> L-Lysine + Carboxylic acid | EC 3.5.1.17; KEGG R00545
rxn02915 | 6-Acetamido-2-oxohexanoate amidohydrolase | H2O + 2-Oxo-6-acetamidocaproate <=> Acetate + 2-Oxo-6-aminocaproate | EC 3.5.1.17; dG'0 -2.8 +/- 0.6 kcal/mol (eQuilibrator); KEGG R04174
rxn19052 | 6-N-acyl-L-lysine amidohydrolase | H2O + H+ + Acyl-L-Lysines <=> L-Lysine + Carboxylates | EC 3.5.1.17; MetaCyc ACYL-LYSINE-DEACYLASE-RXN; also called N6-acyl-L-lysine amidohydrolase; acyl-lysine deacylase; epsilon-lysine acylase
rxn01973 | N-Succinyl-LL-2,6-diaminoheptanedioate amidohydrolase | H2O + N-Succinyl-L-2,6-diaminopimelate <=> Succinate + LL-2,6-Diaminopimelate | EC 3.5.1.18; KEGG R02734; MetaCyc SUCCDIAMINOPIMDESUCC-RXN; BiGG SDPDS; Rhea 22608, 22609, 22610, 22611; also called N-succinyl-L-alpha,epsilon-diaminopimelic acid deacylase; succinyl-diaminopimelate desuccinylase; succinyl-diaminopimelatedesuccinylase
rxn00938 | Nicotinamide amidohydrolase | H2O + Nicotinamide <=> NH3 + Niacin | EC 3.5.1.19, 3.5.1.4; KEGG R01268; MetaCyc NICOTINAMID-RXN; BiGG NNAM, NNAMr, NNAMrm, PNC1_1, PNC1_2; Rhea 14545, 14546, 14547, 14548; also called Nicotinamidase; YNDase; nicotinamidase; nicotinamidase, reversible
rxn30041 | nicotinamidase | H2O + Nicotinamide <=> NH3 + Niacin | EC 3.5.1.19, 3.5.1.4; KEGG R01268; MetaCyc NICOTINAMID-RXN; BiGG NNAM, NNAMr, NNAMrm, PNC1_1, PNC1_2; Rhea 14545, 14546, 14547, 14548; also called Nicotinamide amidohydrolase; YNDase; nicotinamidase, reversible; nicotinamide amidase; obsolete duplicate of rxn00938, rxn30187, rxn30414, rxn30738, rxn38279, rxn38280
rxn30187 | Nicotinamidase | H2O + Nicotinamide <=> NH3 + Niacin | EC 3.5.1.19, 3.5.1.4; KEGG R01268; MetaCyc NICOTINAMID-RXN; BiGG NNAM, NNAMr, NNAMrm, PNC1_1, PNC1_2; Rhea 14545, 14546, 14547, 14548; also called Nicotinamide amidohydrolase; YNDase; nicotinamidase, reversible; nicotinamide amidase; obsolete duplicate of rxn00938, rxn30041, rxn30414, rxn30738, rxn38279, rxn38280
rxn30414 | nicotinamidase, reversible, mitochondrial | H2O + Nicotinamide <=> NH3 + Niacin | EC 3.5.1.19, 3.5.1.4; KEGG R01268; MetaCyc NICOTINAMID-RXN; BiGG NNAM, NNAMr, NNAMrm, PNC1_1, PNC1_2; Rhea 14545, 14546, 14547, 14548; also called Nicotinamidase; Nicotinamide amidohydrolase; YNDase; nicotinamidase; obsolete duplicate of rxn00938, rxn30041, rxn30187, rxn30738, rxn38279, rxn38280
rxn30738 | NICOTINAMID-RXN | H2O + Nicotinamide <=> NH3 + Niacin | EC 3.5.1.19, 3.5.1.4; KEGG R01268; MetaCyc NICOTINAMID-RXN; BiGG NNAM, NNAMr, NNAMrm, PNC1_1, PNC1_2; Rhea 14545, 14546, 14547, 14548; also called Nicotinamidase; Nicotinamide amidohydrolase; YNDase; nicotinamidase; obsolete duplicate of rxn00938, rxn30041, rxn30187, rxn30414, rxn38279, rxn38280
rxn38279 | Nicotinamidase | H2O + Nicotinamide <=> NH3 + Niacin | EC 3.5.1.19, 3.5.1.4; KEGG R01268; MetaCyc NICOTINAMID-RXN; BiGG NNAM, NNAMr, NNAMrm, PNC1_1, PNC1_2; Rhea 14545, 14546, 14547, 14548; also called Nicotinamide amidohydrolase; YNDase; nicotinamidase, reversible; nicotinamide amidase; obsolete duplicate of rxn00938, rxn30041, rxn30187, rxn30414, rxn30738, rxn38280
rxn38280 | Nicotinamidase | H2O + Nicotinamide <=> NH3 + Niacin | EC 3.5.1.19, 3.5.1.4; KEGG R01268; MetaCyc NICOTINAMID-RXN; BiGG NNAM, NNAMr, NNAMrm, PNC1_1, PNC1_2; Rhea 14545, 14546, 14547, 14548; also called Nicotinamide amidohydrolase; YNDase; nicotinamidase, reversible; nicotinamide amidase; obsolete duplicate of rxn00938, rxn30041, rxn30187, rxn30414, rxn30738, rxn38279
rxn00465 | L-Citrulline N5-carbamoyldihydrolase | H2O + 2 H+ + Citrulline => CO2 + NH3 + Ornithine | EC 3.5.1.20; KEGG R00665; MetaCyc CITRULLINASE-RXN; Rhea 11940, 11941, 11942, 11943; also called Citrullinase; L-citrulline 5-N-carbamoyldihydrolase; citrulline hydrolase; citrulline ureidase
rxn32164 | Citrullinase | H2O + 2 H+ + Citrulline => CO2 + NH3 + Ornithine | EC 3.5.1.20; KEGG R00665; MetaCyc CITRULLINASE-RXN; Rhea 11940, 11941, 11942, 11943; also called L-Citrulline N5-carbamoyldihydrolase; L-citrulline 5-N-carbamoyldihydrolase; L-citrulline N5-carbamoyldihydrolase; citrulline hydrolase; obsolete duplicate of rxn00465, rxn32350
rxn32350 | Citrullinase | H2O + 2 H+ + Citrulline => CO2 + NH3 + Ornithine | EC 3.5.1.20; KEGG R00665; MetaCyc CITRULLINASE-RXN; Rhea 11940, 11941, 11942, 11943; also called L-Citrulline N5-carbamoyldihydrolase; L-citrulline 5-N-carbamoyldihydrolase; L-citrulline N5-carbamoyldihydrolase; citrulline hydrolase; obsolete duplicate of rxn00465, rxn32164
rxn00658 | N-Acetyl-beta-alanine amidohydrolase | H2O + N-Acetyl-beta-alanine <=> Acetate + beta-Alanine | EC 3.5.1.21; KEGG R00909; MetaCyc N-ACETYL-BETA-ALANINE-DEACETYLASE-RXN; Rhea 23212, 23213, 23214, 23215; also called N-acetyl-beta-alanine deacetylase
rxn01792 | Pantothenate amidohydrolase | H2O + PAN <=> beta-Alanine + Pantoate | EC 3.5.1.22; dG'0 1.6 +/- 0.2 kcal/mol (openTECR); KEGG R02474; MetaCyc PANTOTHENASE-RXN; Rhea 12448, 12449, 12450, 12451; also called (R)-pantothenate amidohydrolase; pantothenase; pantothenate hydrolase
rxn01085 | N-Acylsphingosine amidohydrolase | H2O + H+ + Ceramide <=> Carboxylic acid + Sphingoid | EC 3.5.1.23; KEGG R01493
rxn04375 | N-acylsphingosine amidohydrolase | H2O + H+ + Dihydroceramide <=> Carboxylic acid + Sphinganine | EC 3.5.1.23; KEGG R06518
rxn04383 | Phytoceramide amidohydrolase | H2O + H+ + Ceramide II <=> Carboxylic acid + Phytosphingosine | EC 3.5.1.23; KEGG R06528; Rhea 33555, 33556, 33557, 33558
rxn15216 | N-Acylsphingosine amidohydrolase | H2O + H+ + Ceramide <=> Sphingoid + Fatty acid | EC 3.5.1.23; KEGG R01494
rxn19281 | N-acylsphingosine amidohydrolase | H2O + Ceramides <=> Sphingoid + Carboxylates | EC 3.5.1.23; MetaCyc CERAMIDASE-RXN; also called acylsphingosine deacylase; ceramidase; glycosphingolipid ceramide deacylase; not balanced as written (MI:C:15/H:30/R:-1|CI:1)
rxn19282 | Phytoceramidase | H2O + Phytoceramides <=> Phytosphingosine + Carboxylates | EC 3.5.1.23; MetaCyc CERAMIDASE-YEAST-RXN; not balanced as written (MI:H:2/R:-1|CI:1)
rxn21740 | RXN-11375.c | H2O + H+ + Ceramides <=> Fatty-Acids + Sphingoids | EC 3.5.1.23; MetaCyc RXN-11375
rxn21741 | RXN-11375.g | H2O + H+ + Ceramides <=> Fatty-Acids + Sphingoids | EC 3.5.1.23; MetaCyc RXN-11375; obsolete duplicate of rxn21740, rxn21742
rxn21742 | RXN-11375.r | H2O + H+ + Ceramides <=> Fatty-Acids + Sphingoids | EC 3.5.1.23; MetaCyc RXN-11375; obsolete duplicate of rxn21740, rxn21741
rxn40731 | unnamed reaction | H2O + H+ + Ceramide <=> Sphingoid + Fatty-Acids | EC 3.5.1.23; MetaCyc CERAMIDASE-RXN
rxn02015 | Taurocholate amidohydrolase | H2O + Taurocholate <=> Taurine + Cholate | EC 3.5.1.24; dG'0 -1.2 +/- 0.5 kcal/mol (eQuilibrator); KEGG R02797; MetaCyc RXN-17385; Rhea 47108, 47109, 47110, 47111
rxn02795 | Glycochenodeoxycholate amidohydrolase | H2O + Glycochenodeoxycholate <=> Glycine + Chenodiol | EC 3.5.1.24; KEGG R03975
rxn02796 | chenodeoxycholoyltaurine amidohydrolase | H2O + Taurochenodeoxycholate <=> Taurine + Chenodiol | EC 3.5.1.24, 3.5.1.74; dG'0 -1.2 +/- 0.5 kcal/mol (eQuilibrator); KEGG R03977; MetaCyc CHENODEOXYCHOLOYLTAURINE-HYDROLASE-RXN; Rhea 16309, 16310, 16311, 16312; also called chenodeoxycholoyltaurine hydrolase
rxn03094 | Glycodeoxycholate amidohydrolase | H2O + Glycodeoxycholate <=> Glycine + Deoxycholate | EC 3.5.1.24; dG'0 -2.5 +/- 0.6 kcal/mol (eQuilibrator); KEGG R04486; Rhea 47552, 47553, 47554, 47555
rxn03095 | Taurodeoxycholate amidohydrolase | H2O + Taurodeoxycholate <=> Taurine + Deoxycholate | EC 3.5.1.24; dG'0 -1.2 +/- 0.5 kcal/mol (eQuilibrator); KEGG R04487; Rhea 47556, 47557, 47558, 47559
rxn04068 | Glycocholate amidohydrolase | H2O + Glycocholate <=> Glycine + Cholate | EC 3.5.1.24; dG'0 -2.5 +/- 0.6 kcal/mol (eQuilibrator); KEGG R05835; MetaCyc CHOLOYLGLYCINE-HYDROLASE-RXN; Rhea 19353, 19354, 19355, 19356; also called 3alpha,7alpha,12alpha-trihydroxy-5beta-cholan-24-oylglycine amidohydrolase; bile salt hydrolase; choloylglycine hydrolase; choloyltaurine hydrolase
rxn39439 | Glycochenodeoxycholate amidohydrolase | H2O + Chenodeoxyglycocholate <=> Glycine + Chenodiol | EC 3.5.1.24; dG'0 -2.5 +/- 0.6 kcal/mol (eQuilibrator); KEGG R03975; MetaCyc RXN-17388; Rhea 47112, 47113, 47114, 47115
rxn01484 | N-Acetyl-D-glucosamine-6-phosphate amidohydrolase | H2O + N-Acetyl-D-glucosamine 6-phosphate <=> Acetate + D-Glucosamine phosphate | EC 3.5.1.25; KEGG R02059; MetaCyc NAG6PDEACET-RXN; BiGG AGDC, AGDC_r; Rhea 22936, 22937, 22938, 22939; also called 2-acetamido-2-deoxy-D-glucose-6-phosphate amidohydrolase; N-acetylglucosamine-6-phosphate deacetylase; N-acetylglucosamine-6-phosphate deacetylase (reversible); acetylaminodeoxyglucosephosphate acetylhydrolase
rxn03504 | N-acetyl-D-galactosamine 6-phosphate amidohydrolase | H2O + N-Acetyl-D-galactosamine 6-phosphate <=> Acetate + D-Galactosamine 6-phosphate | EC 3.5.1.25; dG'0 -2.6 +/- 0.6 kcal/mol (eQuilibrator); KEGG R05168; MetaCyc 3.5.1.80-RXN; Rhea 18149, 18150, 18151, 18152; also called N-acetylgalactosamine-6-phosphate deacetylase
rxn02452 | N4-(beta-N-Acetyl-D-glucosaminyl)-L-asparagine amidohydrolase | H2O + N4-(Acetyl-beta-D-glucosaminyl)asparagine => L-Aspartate + H+ + N-Acetyl-beta-D-glucosaminylamine | EC 3.5.1.26; KEGG R03421; MetaCyc 3.5.1.26-RXN; Rhea 11544, 11545, 11546, 11547; also called 4-N-(beta-N-acetyl-D-glucosaminyl)-L-asparagine amidohydrolase; N-aspartyl-beta-glucosaminidase; N4-(beta-N-acetylglucosaminyl)-L-asparaginase; aspartylglucosaminidase
rxn06631 | N-Formyl-L-methionylaminoacyl-tRNA amidohydrolase | H2O + N-Formyl-L-methionylaminoacyl-tRNA <=> Formate + L-Methionylaminoacyl-tRNA | EC 3.5.1.27; KEGG R04268
rxn18160 | N-formylmethionylaminoacyl-tRNA deformylase | H2O + Charged-fMET-tRNAs <=> Formate + L-Methionylaminoacyl-tRNAs | EC 3.5.1.27; MetaCyc 3.5.1.27-RXN; also called N-formyl-L-methionylaminoacyl-tRNA amidohydrolase
rxn02875 | N-Acetylmuramoyl-Ala amidohydrolase | H2O + N-Acetylmuramoyl-Ala <=> L-Alanine + N-Acetyl-D-muramoate | EC 3.5.1.28; KEGG R04112; BiGG AMAA; also called N-acetylmuramoyl-L-alanine amidase; N-acetylmuramoyl-L-alanineamidase
rxn18147 | murein hydrolase | H2O + Peptidoglycans <=> N-Acetylmuramate + Peptides | EC 3.5.1.28; MetaCyc 3.4.24.32-RXN, 3.5.1.28-RXN; also called N-acetylmuramic acid L-alanine amidase; N-acetylmuramoyl-L-alanine amidase; N-acetylmuramoyl-L-alanine amidase type I; N-acetylmuramoyl-L-alanine amidase type II; not balanced as written (MI:C:-67/H:-108/N:-15/O:-32/R:-3|CI:1)
rxn18161 | murein hydrolase | H2O + Peptidoglycans <=> N-Acetylmuramate + Peptides | EC 3.5.1.28; MetaCyc 3.4.24.32-RXN, 3.5.1.28-RXN; also called N-acetylmuramic acid L-alanine amidase; N-acetylmuramoyl-L-alanine amidase; N-acetylmuramoyl-L-alanine amidase type I; N-acetylmuramoyl-L-alanine amidase type II; not balanced as written (MI:C:-67/H:-108/N:-15/O:-32/R:-3|CI:1); obsolete duplicate of rxn18147
rxn26147 | murein hydrolase | H2O + GlcNAc-1,6-anhMurNAc-L-Ala-gamma-D-Glu-DAP-D-Ala <=> N-acetyl-beta-D-glucosamine(anhydrous)-N-acetylmuramate + L-Ala-gamma-D-Glu-DAP-D-Ala | EC 3.5.1.28; dG'0 -0.9 +/- 0.5 kcal/mol (eQuilibrator); MetaCyc RXN0-5225; also called N-acetylmuramic acid L-alanine amidase; N-acetylmuramoyl-L-alanine amidase; N-acetylmuramoyl-L-alanine amidase type I; N-acetylmuramoyl-L-alanine amidase type II
rxn26148 | murein hydrolase | H2O + GlcNAc-1,6-anhMurNAc-L-Ala-gamma-D-Glu-DAP-D-Ala <=> N-acetyl-beta-D-glucosamine(anhydrous)-N-acetylmuramate + L-Ala-gamma-D-Glu-DAP-D-Ala | EC 3.5.1.28; dG'0 -0.9 +/- 0.5 kcal/mol (eQuilibrator); MetaCyc RXN0-5225; also called N-acetylmuramic acid L-alanine amidase; N-acetylmuramoyl-L-alanine amidase; N-acetylmuramoyl-L-alanine amidase type I; N-acetylmuramoyl-L-alanine amidase type II; obsolete duplicate of rxn26147
rxn41790 | unnamed reaction | H2O + N-acetyl-alpha-D-muramoyl-L-alanine(1-) <=> L-Alanine + N-Acetylmuramate | EC 3.5.1.28; dG'0 -2.1 +/- 0.6 kcal/mol (eQuilibrator); MetaCyc RXN-14267
rxn01205 | 2-(Acetamidomethylene)succinate amidohydrolase (deaminating, decarboxylating) | 2 H2O + H+ + 2-(Acetamidomethylene)succinate => CO2 + NH3 + Acetate + 4-Oxobutanoate | EC 3.5.1.29; KEGG R01649; MetaCyc 3.5.1.29-RXN; Rhea 10432, 10433, 10434, 10435; also called 2-(Acetamidomethylene)succinate amidohydrolase (deaminating,; 2-(acetamidomethylene)succinate hydrolase; alpha-(N-acetylaminomethylene)succinic acid hydrolase
rxn47852 | unnamed reaction | 2 H2O + H+ + (2E)-2-(acetamidomethylene)succinate => CO2 + NH3 + Acetate + 4-Oxobutanoate | EC 3.5.1.29; MetaCyc 3.5.1.29-RXN
rxn01630 | 5-Aminopentanamide amidohydrolase | H2O + 5-Aminopentanamide <=> NH3 + 5-Aminopentanoate | EC 3.5.1.30; dG'0 -2.9 +/- 0.6 kcal/mol (eQuilibrator); KEGG R02273; MetaCyc 5-AMINOPENTANAMIDASE-RXN; BiGG APENTAMAH; Rhea 15677, 15678, 15679, 15680; also called 5-aminonorvaleramidase; 5-aminopentanamidase; 5-aminovaleramidase
rxn00455 | N-Formyl-L-methionine amidohydrolase | H2O + N-Formyl-L-methionine => Formate + L-Methionine | EC 3.5.1.31; KEGG R00653; MetaCyc FORMYLMETHIONINE-DEFORMYLASE-RXN; BiGG FMETDF; Rhea 17781, 17782, 17783, 17784; also called formylmethionine deformylase
rxn01037 | N-Benzoylglycine amidohydrolase | H2O + Hippurate <=> Glycine + Benzoate | EC 3.5.1.32; dG'0 -1.2 +/- 0.6 kcal/mol (eQuilibrator); KEGG R01424; MetaCyc HIPPURATE-HYDROLASE-RXN; BiGG NBAH; Rhea 10424, 10425, 10426, 10427; also called Benzoylglycine amidohydrolase; Hippuricase; N-benzoylamino-acid amidohydrolase; hippurate hydrolase
rxn00891 | N-Acetyl-D-glucosamine amidohydrolase | H2O + N-Acetyl-D-glucosamine <=> Acetate + GLUM | EC 3.5.1.33; dG'0 -2.7 +/- 0.7 kcal/mol (eQuilibrator); KEGG R01200; MetaCyc N-ACETYLGLUCOSAMINE-DEACETYLASE-RXN; Rhea 20593, 20594, 20595, 20596; also called N-acetyl-D-glucosamine deacetylase; N-acetyl-D-glucosaminyl N-deacetylase; acetylaminodeoxyglucose acetylhydrolase
rxn15154 | N-Acetyl-D-glucosamine amidohydrolase | H2O + N-Acetyl-beta-D-glucosamine <=> Acetate + beta-D-Glucosamine | EC 3.5.1.33; dG'0 -3.3 +/- 0.6 kcal/mol (eQuilibrator); KEGG R01200
rxn20227 | N-acetyl-D-glucosaminyl N-deacetylase | H2O + N-Acetyl-D-glucosamine <=> Acetate + GLUM | EC 3.5.1.33; dG'0 -2.7 +/- 0.7 kcal/mol (eQuilibrator); KEGG R01200; MetaCyc N-ACETYLGLUCOSAMINE-DEACETYLASE-RXN; Rhea 20593, 20594, 20595, 20596; also called N-Acetyl-D-glucosamine amidohydrolase; N-acetyl-D-glucosamine amidohydrolase; N-acetyl-D-glucosamine deacetylase; acetylaminodeoxyglucose acetylhydrolase; obsolete duplicate of rxn00891
rxn01161 | N-Methyl-2-oxoglutaramate methylamidohydrolase | H2O + N-Methyl-2-oxoglutaramate <=> 2-Oxoglutarate + Methanamine | EC 3.5.1.36; KEGG R01587; MetaCyc N-METHYL-2-OXOGLUTARAMATE-HYDROLASE-RXN; Rhea 24108, 24109, 24110, 24111; also called 5-hydroxy-N-methylpyroglutamate synthase; N-methyl-2-oxoglutaramate hydrolase
rxn00347 | L-Aspartate ammonia-lyase | L-Aspartate <=> NH3 + Fumarate | EC 3.5.1.38, 4.3.1.1; dG'0 3.1 +/- 0.3 kcal/mol (openTECR); KEGG R00490; MetaCyc ASPARTASE-RXN; BiGG ASPT; Rhea 16601, 16602, 16603, 16604; also called L-aspartase; L-aspartate ammonia-lyase (fumarate-forming); aspartase; aspartate ammonia-lyase
rxn29994 | L-aspartase | L-Aspartate <=> NH3 + Fumarate | EC 3.5.1.38, 4.3.1.1; dG'0 3.1 +/- 0.3 kcal/mol (openTECR); KEGG R00490; MetaCyc ASPARTASE-RXN; BiGG ASPT; Rhea 16601, 16602, 16603, 16604; also called L-Aspartate ammonia-lyase; L-aspartate ammonia-lyase; L-aspartate ammonia-lyase (fumarate-forming); aspartase; obsolete duplicate of rxn00347
rxn02584 | N-Methylhexanamide amidohydrolase | H2O + N-Methylhexanamide <=> Methanamine + Hexanoate | EC 3.5.1.39; KEGG R03620; MetaCyc ALKYLAMIDASE-RXN; Rhea 20081, 20082, 20083, 20084; also called alkylamidase
rxn01038 | Benzoylagmatine amidohydrolase | H2O + Benzoylagmatine <=> Agmatine + Benzoate | EC 3.5.1.40; dG'0 -0.7 +/- 0.4 kcal/mol (eQuilibrator); KEGG R01425; MetaCyc ACYLAGMATINE-AMIDASE-RXN; Rhea 15065, 15066, 15067, 15068; also called acylagmatine amidase; acylagmatine amidohydrolase; acylagmatine deacylase
rxn06151 | Chitin amidohydrolase | H2O [inside] + Chitin [outside] <=> Acetate [inside] + Chitosan [outside] | EC 3.5.1.41; not balanced as written (MI:C:12/H:26/N:2/O:9/R:-2|CI:2)
rxn06997 | oxidized polyvinyl alcohol hydrolase | H2O => Acetate | EC 3.5.1.41, 3.5.1.89; dG'0 -25.0 +/- 1.6 kcal/mol (dGPredictor); MetaCyc RXN-11317; not balanced as written (MI:C:2/H:1/O:1|CI:-1)
rxn09401 | Chitin amidohydrolase | H2O + Chitin <=> Acetate + H+ + Chitosan | EC 3.5.1.41; KEGG R02333, R06241; BiGG CDA1, CDA2; Rhea 10464, 10465, 10466, 10467; also called Chitin deacetylase 1; not balanced as written (MI:C:12/H:27/N:2/O:9/R:-2|CI:3)
rxn19293 | chitin deacetylase | H2O + CHITIN <=> Acetate + Chitosan | EC 3.5.1.41; MetaCyc CHITIN-DEACETYLASE-RXN; also called chitin amidohydrolase
rxn19295 | chitin deacetylase | H2O + CHITIN <=> Acetate + Chitosan | EC 3.5.1.41; MetaCyc CHITIN-DEACETYLASE-RXN; also called chitin amidohydrolase; obsolete duplicate of rxn19293
rxn21630 | oxidized polyvinyl alcohol hydrolase | H2O => Acetate | EC 3.5.1.41, 3.5.1.89; dG'0 -25.0 +/- 1.6 kcal/mol (dGPredictor); MetaCyc RXN-11317; not balanced as written (MI:C:2/H:1/O:1|CI:-1); obsolete duplicate of rxn06997
rxn01669 | Nicotinamide-D-ribonucleotide amidohydrolase | H2O + Nicotinamide ribonucleotide <=> NH3 + Nicotinate ribonucleotide | EC 3.5.1.42; KEGG R02322; MetaCyc NMNAMIDOHYDRO-RXN; BiGG NMNDA; Rhea 12400, 12401, 12402, 12403; also called NMN deamidase; nicotinamide mononucleotide amidohydrolase; nicotinamide mononucleotide deamidase; nicotinamide-nucleotide amidase
rxn30040 | nicotinamide-nucleotide amidase | H2O + Nicotinamide ribonucleotide <=> NH3 + Nicotinate ribonucleotide | EC 3.5.1.42; KEGG R02322; MetaCyc NMNAMIDOHYDRO-RXN; BiGG NMNDA; Rhea 12400, 12401, 12402, 12403; also called NMN deamidase; Nicotinamide-D-ribonucleotide amidohydrolase; nicotinamide mononucleotide amidohydrolase; nicotinamide mononucleotide deamidase; obsolete duplicate of rxn01669
rxn06658 | alpha-N-Peptidyl-L-glutamine amidohydrolase | H2O + alpha-N-Peptidyl-L-glutamine <=> NH3 + alpha-N-Peptidyl-L-glutamate | EC 3.5.1.43; KEGG R04341
rxn20513 | peptidyl-L-glutamine amidohydrolase | H2O + Protein-L-glutamine <=> NH3 + alpha-N-Peptidyl-LGlutamate | EC 3.5.1.43; MetaCyc PEPTIDYL-GLUTAMINASE-RXN; also called peptideglutaminase; peptidoglutaminase; peptidoglutaminase I; peptidyl-glutaminase; not balanced as written (MI:O:1/R:-1|CI:-1)
rxn41103 | unnamed reaction | H2O + Protein-C-terminal-L-glutamine <=> NH3 + alpha-N-Peptidyl-LGlutamate | EC 3.5.1.43; MetaCyc PEPTIDYL-GLUTAMINASE-RXN
rxn06194 | Protein glutamine amidohydrolase | H2O + Protein glutamine <=> NH3 + Protein glutamate | EC 3.5.1.44; KEGG R02622
rxn19291 | destabilase | H2O + Protein-L-glutamine <=> NH3 + Protein-Glutamates | EC 3.5.1.44; MetaCyc CHEBDEAMID-RXN; also called glutaminyl-peptide glutaminase; peptidoglutaminase II; peptidylglutaminase II; protein-L-glutamine amidohydrolase
rxn44121 | unnamed reaction | H2O + Protein-L-glutamine <=> NH3 + Protein-alpha-L-Glutamates | EC 3.5.1.44; MetaCyc CHEBDEAMID-RXN
rxn00044 | N-(6-aminohexanoyl)-6-aminohexanoate amidohydrolase | H2O + N-(6-Aminohexanoyl)-6-aminohexanoate <=> 2 Epsilcapramine | EC 3.5.1.46; dG'0 0.1 +/- 0.4 kcal/mol (eQuilibrator); KEGG R00059; MetaCyc RXN-3962; BiGG AHXDH; Rhea 21364, 21365, 21366, 21367; also called 6-aminohexanoate-dimer hydrolase; 6-aminohexanoic acid oligomer hydrolase
rxn01972 | N6-Acetyl-LL-2,6-diaminoheptanedioate amidohydrolase | H2O + N-acetyl-LL-2,6-diaminopimelate <=> Acetate + LL-2,6-Diaminopimelate | EC 3.5.1.47; dG'0 -2.6 +/- 0.7 kcal/mol (eQuilibrator); KEGG R02733; MetaCyc N-ACETYLDIAMINOPIMELATE-DEACETYLASE-RXN; BiGG ADPDA; Rhea 20405, 20406, 20407, 20408; also called 6-N-acetyl-LL-2,6-diaminoheptanedioate amidohydrolase; N-acetyl-L-diaminopimelic acid deacylase; N-acetyl-LL-diaminopimelate deacylase; N-acetyldiaminopimelate deacetylase
rxn01402 | N1-Acetylspermidine amidohydrolase | H2O + N1-Acetylspermidine <=> Acetate + Spermidine | EC 3.5.1.48; dG'0 -2.7 +/- 0.5 kcal/mol (eQuilibrator); Rhea 51900, 51901, 51902, 51903
rxn05052 | N8-acetylspermidine amidohydrolase | H2O + N8-Acetylspermidine <=> Acetate + Spermidine | EC 3.5.1.48; dG'0 -2.7 +/- 0.5 kcal/mol (eQuilibrator); KEGG R07300; MetaCyc ACETYLSPERMIDINE-DEACETYLASE-RXN; Rhea 23928, 23929, 23930, 23931; also called 8-N-acetylspermidine amidohydrolase; N-acetylspermidine deacetylase; N1-acetylspermidine amidohydrolase (incorrect); N8-acetylspermidine deacetylase
rxn00374 | Formamide amidohydrolase | H2O + Formamide <=> NH3 + Formate | EC 3.5.1.49; dG'0 -17.8 +/- 1.2 kcal/mol (Group contribution); KEGG R00524; MetaCyc FORMAMIDASE-RXN; BiGG FORAMD; Rhea 21948, 21949, 21950, 21951; also called Formamidase
rxn30669 | FORMAMIDASE-RXN | H2O + Formamide <=> NH3 + Formate | EC 3.5.1.49; dG'0 -17.8 +/- 1.2 kcal/mol (Group contribution); KEGG R00524; MetaCyc FORMAMIDASE-RXN; BiGG FORAMD; Rhea 21948, 21949, 21950, 21951; also called Formamidase; Formamide amidohydrolase; formamide amidohydrolase; obsolete duplicate of rxn00374, rxn33524, rxn34213, rxn35245, rxn35315
rxn33524 | Formamidase | H2O + Formamide <=> NH3 + Formate | EC 3.5.1.49; dG'0 -17.8 +/- 1.2 kcal/mol (Group contribution); KEGG R00524; MetaCyc FORMAMIDASE-RXN; BiGG FORAMD; Rhea 21948, 21949, 21950, 21951; also called Formamide amidohydrolase; formamide amidohydrolase; obsolete duplicate of rxn00374, rxn30669, rxn34213, rxn35245, rxn35315
rxn34213 | Formamidase | H2O + Formamide <=> NH3 + Formate | EC 3.5.1.49; dG'0 -17.8 +/- 1.2 kcal/mol (Group contribution); KEGG R00524; MetaCyc FORMAMIDASE-RXN; BiGG FORAMD; Rhea 21948, 21949, 21950, 21951; also called Formamide amidohydrolase; formamide amidohydrolase; obsolete duplicate of rxn00374, rxn30669, rxn33524, rxn35245, rxn35315
rxn35245 | Formamidase, glyoxysomal | H2O + Formamide <=> NH3 + Formate | EC 3.5.1.49; dG'0 -17.8 +/- 1.2 kcal/mol (Group contribution); KEGG R00524; MetaCyc FORMAMIDASE-RXN; BiGG FORAMD; Rhea 21948, 21949, 21950, 21951; also called Formamidase; Formamide amidohydrolase; formamide amidohydrolase; obsolete duplicate of rxn00374, rxn30669, rxn33524, rxn34213, rxn35315
rxn35315 | formamidase | H2O + Formamide <=> NH3 + Formate | EC 3.5.1.49; dG'0 -17.8 +/- 1.2 kcal/mol (Group contribution); KEGG R00524; MetaCyc FORMAMIDASE-RXN; BiGG FORAMD; Rhea 21948, 21949, 21950, 21951; also called Formamide amidohydrolase; formamide amidohydrolase; obsolete duplicate of rxn00374, rxn30669, rxn33524, rxn34213, rxn35245
rxn02105 | Pentanamide amidohydrolase | H2O + Valeramide => NH3 + Valerate | EC 3.5.1.50; dG'0 -3.1 +/- 1.5 kcal/mol (dGPredictor); KEGG R02938; MetaCyc PENTANAMIDASE-RXN; Rhea 10000, 10001, 10002, 10003; also called pentanamidase; valeramidase
rxn02847 | 4-Acetamidobutyryl-CoA amidohydrolase | H2O + 4-Acetamidobutanoyl-CoA <=> Acetate + 4-Aminobutanoyl-CoA | EC 3.5.1.51; dG'0 -0.4 +/- 0.5 kcal/mol (eQuilibrator); KEGG R04056; MetaCyc 4-ACETAMIDOBUTYRYL-COA-DEACETYLASE-RXN; Rhea 22928, 22929, 22930, 22931; also called 4-acetamidobutanoyl-CoA amidohydrolase; 4-acetamidobutyryl-CoA deacetylase; aminobutyryl-CoA thiolesterase; deacetylase-thiolesterase
rxn14348 | N-linked-glycopeptide-(N-acetyl-beta-D-glucosaminyl)-L-asparagine amidohydrolase | H2O + 4-N-(N-Acetyl-D-glucosaminyl)-protein <=> H+ + N-Acetyl-beta-D-glucosaminylamine + Peptide L-aspartate | EC 3.5.1.52; KEGG R08707; also called N-linked-glycopeptide-(N-acetyl-beta-D-glucosaminyl)-L-asparagineamidohydrolase
rxn18162 | N-oligosaccharide glycopeptidase | H2O + CPD-8541 <=> H+ + N-Acetyl-beta-D-glucosaminylamine + Protein-L-Aspartates | EC 3.5.1.52; MetaCyc 3.5.1.52-RXN; also called Jack-bean glycopeptidase; N-glycanase; N-linked-glycopeptide-(N-acetyl-beta-D-glucosaminyl)-L-asparagine amidohydrolase; PNGase A
rxn31733 | N-linked-glycopeptide-(N-acetyl-beta-D-glucosaminyl)-L-asparagine amidohydrolase | H2O + 4-N-(N-Acetyl-D-glucosaminyl)-protein <=> ADP + N-Acetyl-beta-D-glucosaminylamine + Peptide L-aspartate | EC 3.5.1.52; not balanced as written (MI:C:10/H:11/N:5/O:10/P:2|CI:-4)
rxn00853 | N-Carbamoylputrescine amidohydrolase | H2O + 2 H+ + N-Carbamoylputrescine => CO2 + NH3 + Putrescine | EC 3.5.1.53; KEGG R01152; MetaCyc N-CARBAMOYLPUTRESCINE-AMIDASE-RXN; BiGG CBMLPTAH; Rhea 22284, 22285, 22286, 22287; also called N-carbamoylputrescine amidase; NCP; carbamoylputrescine hydrolase
rxn35372 | N-carbamoylputrescine amidase | H2O + 2 H+ + N-Carbamoylputrescine => CO2 + NH3 + Putrescine | EC 3.5.1.53; KEGG R01152; MetaCyc N-CARBAMOYLPUTRESCINE-AMIDASE-RXN; BiGG CBMLPTAH; Rhea 22284, 22285, 22286, 22287; also called N-Carbamoylputrescine amidohydrolase; N-carbamoylputrescine amidohydrolase; NCP; carbamoylputrescine hydrolase; obsolete duplicate of rxn00853
rxn00002 | urea-1-carboxylate amidohydrolase | H2O + 3 H+ + Allophanate => 2 CO2 + 2 NH3 | EC 3.5.1.54; KEGG R00005; MetaCyc ALLOPHANATE-HYDROLASE-RXN; BiGG ALPHNH, DUR1_2; Rhea 19029, 19030, 19031, 19032; also called Allophanate hydrolase; AtzF; TrzF; allophanate hydrolase
rxn30346 | allophanate hydrolase | H2O + 3 H+ + Allophanate => 2 CO2 + 2 NH3 | EC 3.5.1.54; KEGG R00005; MetaCyc ALLOPHANATE-HYDROLASE-RXN; BiGG ALPHNH, DUR1_2; Rhea 19029, 19030, 19031, 19032; also called AtzF; TrzF; Urea-1-carboxylate amidohydrolase; allophanate lyase; obsolete duplicate of rxn00002, rxn35525
rxn35525 | allophanate hydrolase, mitochondria | H2O + 3 H+ + Allophanate => 2 CO2 + 2 NH3 | EC 3.5.1.54; KEGG R00005; MetaCyc ALLOPHANATE-HYDROLASE-RXN; BiGG ALPHNH, DUR1_2; Rhea 19029, 19030, 19031, 19032; also called Allophanate hydrolase; AtzF; TrzF; Urea-1-carboxylate amidohydrolase; obsolete duplicate of rxn00002, rxn30346
rxn06083 | N-Long-chain-fatty-acyl-L-glutamate amidohydrolase | H2O + N-Long-chain-fatty-acyl-L-glutamate <=> L-Glutamate + Long-chain carboxylate | EC 3.5.1.55; KEGG R02040; not balanced as written (MI:C:1/H:3|CI:1)
rxn18163 | N-long-chain-fatty-acyl-L-glutamate amidohydrolase | H2O + CPD-198 <=> L-Glutamate + Long-Chain-Carboxylates | EC 3.5.1.55; MetaCyc 3.5.1.55-RXN; also called N-acyl-D-glutamate deacylase; long-chain acylglutamate amidase; long-chain aminoacylase; long-chain-fatty-acyl-glutamate deacylase; not balanced as written (MI:C:-12/H:-23|CI:1)
rxn40747 | unnamed reaction | H2O + CPD-198 <=> L-Glutamate + Long-Chain-Fatty-Acids | EC 3.5.1.55; MetaCyc 3.5.1.55-RXN
rxn01817 | N,N-Dimethylformamide amidohydrolase | H2O + DMF => Formate + (CH3)2NH | EC 3.5.1.56; KEGG R02509; MetaCyc NN-DIMETHYLFORMAMIDASE-RXN; Rhea 19517, 19518, 19519, 19520; also called DMFase; N,N-dimethylformamidase; dimethylformamidase